Gatifloxacin
KEGG compound C07661
Also called: AM 1155

## Properties
  Formula: C19H22FN3O4
  Exact mass: 375.1594
  Mol weight: 375.39

## Comment
  Same as: D08011

## Cross-references
  CAS: 112811-59-3
  PubChem: 9863
  ChEBI: 5280
  J-GLOBAL: J523.172H
